MNXR182378: RXN66-26.c.metaexp.NAD_NADH

Reaction: NADH (MNXM10) + H(+) (MNXM1) + 5alpha-cholesta-7,24-dien-3beta-ol (MNXM730468) + O2 (MNXM735438) = NAD(+) (MNXM8) + 7-dehydrodesmosterol (MNXM941) + 2 H2O (WATER)
Mass and charge balanced.
EC numbers: 1.14.21.6 (Transferred entry: 1.14.19.20)

The same reaction in each source database:
- ModelSEED rxn37502 (RXN66-26.c.metaexp.NAD_NADH): NADH + O2 + H+ + 5alpha-Cholesta-7,24-dien-3beta-ol = 2 H2O + NAD + 7-Dehydrodesmosterol
- ModelSEED rxn37504 (RXN66-26.r.metaexp.NAD_NADH): NADH + O2 + H+ + 5alpha-Cholesta-7,24-dien-3beta-ol = 2 H2O + NAD + 7-Dehydrodesmosterol
